Organism: Novosphingobium aromaticivorans (strain ATCC 700278 / DSM 12444 / CCUG 56034 / CIP 105152 / NBRC 16084 / F199)

Sub-pathway: D-glyceraldehyde 3-phosphate and beta-D-fructose 6-phosphate from D-ribose 5-phosphate and D-xylulose 5-phosphate (non-oxidative stage)
Step 2 of 3: Transaldolase, gene tal (Saro_2390), UniProt Q2G5P7, EC 2.2.1.2
  D-sedoheptulose 7-phosphate + D-glyceraldehyde 3-phosphate = D-erythrose 4-phosphate + beta-D-fructose 6-phosphate [RHEA:17053]
  Location: Cytoplasm
  Function: Transaldolase involved in the non-oxidative phase in the pentose phosphate pathway. Catalyzes the reversible conversion of sedoheptulose-7-phosphate and D-glyceraldehyde 3-phosphate into erythrose-4-phosphate and beta-D-fructose 6-phosphate. Transaldolase is important for the balance of metabolites in the pentose-phosphate pathway.
  Evidence for the pathway: by sequence model

Pathway: pentose phosphate pathway (carbohydrate degradation) in Novosphingobium aromaticivorans (strain ATCC 700278 / DSM 12444 / CCUG 56034 / CIP 105152 / NBRC 16084 / F199).
